Reaction: L-Glutamate + 3-Phosphonopyruvate <-> 2-Oxoglutarate + 2-Amino-3-phosphonopropanoate (SABIO-RK)
Pathways: Metabolic pathways; Phosphonate and phosphinate metabolism
KEGG Reaction: R04051